LNX1-AS2 (Homo sapiens): relations recorded in Comparative Toxicogenomics Database

LNX1-AS2 is affected by bisphenol A [PMID 31715268]; sodium arsenite [PMID 25879800].